Bordbar2011_TissueSpecific-Hepatocyte_MetabolicNetwork (BioModels MODEL1111070001): Isoleucine degradation
Organism: Homo sapiens
1 reaction and 3 genes.

reaction | equation | compartment | EC | gene rule | PMID
ECOAH3m: enoyl-CoA hydratase, mitochondrial | trans-2-Methylbut-2-enoyl-CoA + H2O <-> (S)-3-Hydroxy-2-methylbutyryl-CoA | mitochondrion | 4.2.1.17, 4.2.1.74 | NM_004092.2 or (NM_000182.3 and NM_000183.1) | -

Genes: NM_004092.2, NM_000182.3, NM_000183.1